A lipid-related gene of Caenorhabditis elegans (LIPID MAPS Proteome Database).

GO function: acyl-CoA hydrolase activity (IEA)
GO process: acyl-CoA metabolic process (IEA)
Domains: Acyl-CoA thioesterase; HotDog domain

Name of this entry: CELE_C17C3.1, Protein C17C3.1 (Caenorhabditis elegans).